Organism: Penicillium janthinellum PN2408
Core enzymes: TC (Pyr4), PT (PaxC), PT (DMATS), PPPS

Genes, in cluster order
- janG (AGZ20472.2; 364 aa, -): geranylgeranyl pyrophosphate synthase JanG
- janA (AGZ20473.1; 349 aa, -): hypothetical protein JanA
- janM (AGZ20480.1; 475 aa, -): FAD-dependent monooxygenase JanM
- janB (AGZ20474.1; 243 aa, -): terpene cyclase JanB
- janC (AGZ20475.1; 327 aa, +): prenyltransferase JanC
- janP (AGZ20476.1; 515 aa, -): cytochrome P450 monooxygenase JanP
- janJ (AGZ20477.1; 566 aa, +): cytochrome P450 monooxygenase JanJ
- janQ (AGZ20487.1; 507 aa, -): cytochrome P450 monooxygenase JanQ
- janD (AGZ20478.1; 438 aa, -): DMATS-type prenyltransferase JanD
- janO (AGZ20488.1; 449 aa, +): FAD-linked oxidoreductase JanO

References: PMID 26213965, PMID 27632559, doi:10.3390/toxins7082701

The cluster makes shearinine D (FunBGCs FBGC00472).